Relations of Homo sapiens MOSMO in Comparative Toxicogenomics Database, through Pathway Commons
Pathway Commons computed the links between genes from records about chemicals. Many just mean that two genes share a chemical or a treatment in the cited papers.

MOSMO has its expression controlled by INS [PMID 28628672]; NOG [PMID 27188386].
MOSMO is affected by 2-palmitoylglycerol [PMID 37199045]; 3-isobutyl-1-methyl-7H-xanthine [PMID 28628672]; 4,4'-sulfonyldiphenol [PMID 28628672]; Arsenic [PMID 25304211, 32525701]; all-trans-retinoic acid [PMID 23724009]; atrazine [PMID 22378314]; bisphenol A [PMID 28628672]; bisphenol F [PMID 28628672]; cadmium atom [PMID 35301059]; calcitriol [PMID 16002434, 21592394]; dexamethasone [PMID 28628672]; dorsomorphin [PMID 27188386]; doxorubicin [PMID 29803840]; formaldehyde [PMID 23649840]; indometacin [PMID 28628672]; menadione [PMID 20044591]; methyl methanesulfonate [PMID 23649840]; methylmercury chloride [PMID 28001369]; paracetamol [PMID 22230336]; sodium dodecyl sulfate [PMID 31734321]; temozolomide [PMID 31758290]; testosterone [PMID 21592394, 33359661]; theophylline [PMID 18951874]; trichostatin A [PMID 24935251, 26272509, 27188386]; valproic acid [PMID 23179753, 24383497, 25979313, 26272509, 27188386, 28001369 and 1 more].